Target: NES
Organism: Homo sapiens
Identifier: P48681
Protein name: Nestin

Regulation collected from pathway and interaction resources:
1. CDK5 (Cyclin-dependent kinase 5) acts on NES [HPRD, HPRD-phos, PhosphoPoint, PhosphoSite, REACH, RLIMS-P, SIGNOR, Sparser, iPTMnet, phosphoELM; PMID 11278541, 12832492, 18669648, 20068231, 21346193, 24556839, 33396266]
2. CDK1 (Cyclin-dependent kinase 1) acts on NES [HPRD, HPRD-phos, NetworKIN, PhosphoPoint, PhosphoSite, iPTMnet, phosphoELM; PMID 11278541, 12832492, 18669648, 20068231, 17570479]
3. RARA (Retinoic acid receptor alpha) acts on NES [SPIKE; PMID 10222142, 16081280]
4. CDK2 (Cyclin-dependent kinase 2) acts on NES [HPRD, NetworKIN, PhosphoSite, phosphoELM; PMID 17570479]
5. MYC (Myc proto-oncogene protein) inhibits NES [SPIKE; PMID 17093053]
6. Signalling regulators without a cited paper, each acts on NES: CDK10, CDK11B, CDK12, CDK13, CDK16, CDK17, CDK18, CDK19, CDK20, CDK3, CDK4, CDK6, CDK7, CDK8, CDK9 [HPRD, PhosphoSite, phosphoELM]
7. Signalling regulators without a cited paper, each inhibits NES: NUTF2 [Wang]
8. Signalling regulators without a cited paper, each activates NES: WT1 [Wang]
9. FOXA1 (Hepatocyte nuclear factor 3-alpha) induces transcription of NES [ExTRI, GEREDB, NTNU.Curated; PMID 19916800, 22783724]
10. RBPJ (Recombining binding protein suppressor of hairless) represses transcription of NES [TFactS; PMID 15979417, 17217625]
11. SOX10 (Transcription factor SOX-10) induces transcription of NES [ExTRI, GEREDB, NTNU.Curated, TRRUST, DoRothEA confidence D; PMID 18923447, 19845757]
12. SOX9 (Transcription factor SOX-9) induces transcription of NES [ExTRI, GEREDB, NTNU.Curated, TRRUST, DoRothEA confidence D; PMID 18923447, 19845757]
13. AR (Androgen receptor) regulates transcription of NES [HTRIdb; PMID 20610535]
14. CTCF (Transcriptional repressor CTCF) induces transcription of NES [DoRothEA-A, ORegAnno, PAZAR, DoRothEA confidence A; PMID 22951020]
15. MYCN (N-myc proto-oncogene protein) induces transcription of NES [DoRothEA-A, ExTRI, GEREDB, HTRI, HTRIdb, NTNU.Curated, TRRUST, DoRothEA confidence A; PMID 15117961]
16. NR2F1 (COUP transcription factor 1) induces transcription of NES [PAZAR, TFactS; PMID 10222142]
17. POU2F1 (POU domain, class 2, transcription factor 1) induces transcription of NES [ExTRI, NTNU.Curated; PMID 19147497]
18. RARA (Retinoic acid receptor alpha) induces transcription of NES [PAZAR, TFactS, DoRothEA confidence D; PMID 10222142]
19. RXRG (Retinoic acid receptor RXR-gamma) induces transcription of NES [TFactS; PMID 10222142]
20. SOX2 (Transcription factor SOX-2) induces transcription of NES [ExTRI, GEREDB, NTNU.Curated, TFactS; PMID 19147497]
21. hsa-miR-125b targets the mRNA of NES [miRTarBase; PMID 23016664]
22. hsa-miR-432 targets the mRNA of NES [miRTarBase; PMID 24657437]
23. hsa-miR-4443 targets the mRNA of NES [miRTarBase; PMID 38008717]
24. hsa-miR-4488 targets the mRNA of NES [miRTarBase; PMID 38008717]
25. hsa-miR-940 targets the mRNA of NES [ncRDeathDB; PMID 25118937]
26. Phosphorylation at Thr315 by CDK5 [HPRD, KEA, PhosphoSite, REACH, RLIMS-P, SIGNOR, Sparser, phosphoELM; PMID 11278541, 12832492, 18669648, 20068231, 21346193, 24556839, 33396266]; CDK1 [HPRD, KEA, PhosphoSite, phosphoELM; PMID 11278541, 12832492, 18669648, 20068231]; CDK2 [HPRD, PhosphoSite, phosphoELM]; CDK3 [HPRD, PhosphoSite, phosphoELM]; CDK10 [HPRD, PhosphoSite, phosphoELM]; CDK4 [HPRD, PhosphoSite, phosphoELM]; CDK6 [HPRD, PhosphoSite, phosphoELM]; CDK7 [HPRD, PhosphoSite, phosphoELM]; CDK8 [HPRD, PhosphoSite, phosphoELM]; CDK19 [HPRD, PhosphoSite, phosphoELM]; CDK11B [HPRD, PhosphoSite, phosphoELM]; CDK9 [HPRD, PhosphoSite, phosphoELM]; CDK13 [HPRD, PhosphoSite, phosphoELM]; CDK12 [HPRD, PhosphoSite, phosphoELM]; CDK16 [HPRD, PhosphoSite, phosphoELM]; CDK17 [HPRD, PhosphoSite, phosphoELM]; CDK18 [HPRD, PhosphoSite, phosphoELM]; CDK20 [HPRD, PhosphoSite, phosphoELM]
27. Phosphorylation at Thr1299 by CDK5 [HPRD, KEA, SIGNOR, phosphoELM; PMID 12832492]; CDK1 [HPRD, phosphoELM]; CDK2 [HPRD, phosphoELM]; CDK3 [HPRD, phosphoELM]; CDK10 [HPRD, phosphoELM]; CDK4 [HPRD, phosphoELM]; CDK6 [HPRD, phosphoELM]; CDK7 [HPRD, phosphoELM]; CDK8 [HPRD, phosphoELM]; CDK19 [HPRD, phosphoELM]; CDK11B [HPRD, phosphoELM]; CDK9 [HPRD, phosphoELM]; CDK13 [HPRD, phosphoELM]; CDK12 [HPRD, phosphoELM]; CDK16 [HPRD, phosphoELM]; CDK17 [HPRD, phosphoELM]; CDK18 [HPRD, phosphoELM]; CDK20 [HPRD, phosphoELM]
28. Binding partners, no direction known: VIM [HINT, IntAct; PMID 26496610, 33961781, 35271311, 30021884]

Intercellular roles and location: intracellular